PDE4DIP (phosphodiesterase 4D interacting protein)
Signalling relations curated in SPIKE. Organism: Homo sapiens.

Interacts with: TNIK (Y2H) [PMID 17145710]; PDE4D (IP) [PMID 16713569]; PRNP [PMID 18482256]; UBE2J2 (Y2H) [PMID 19549727]; ZNF512B (Y2H) [PMID 15231748]; CDC5L (Y2H) [PMID 17043677, 17145710]; GFI1B (IP) [PMID 16713569]